Organism: Bacillus subtilis 168
Source: DBTBS 4.1

Genes
Genes Synonyms Direction Genome position Function COG ID
pheB
- 2852157..2852600 COG4492R
pheA
- 2851283..2852140 COG0077E

Operon evidence: S1 protection
Reference: Trach K & Hoch JA (1989), Sun D & Setlow P (1993)
Comments: S1 protection assay showed that pheB and pheA belong to the same operon, but did not fix the location of the terminator. Internal promoter in front of pheA.

Promoters

No Data

Terminator

Terminator sequence Absolute position Position from stop codon Free energy [kcal/mol] Downstream of
AAAAAGCCCACTAGAGGGCTTTTTTTAGTCTTTA
     >>>>      <<<<
2851264..2851277
6..19
-7.8
pheA

Regulated operon: pheBA
